# ACE2-SLC6A19 complex

Organism: Homo sapiens
Source: CORUM
Cell line: HEK 293F cells
Purification: electron microscopy; molecular sieving
Reference: PMID 32132184

Subunits (2):
- SLC6A19 (solute carrier family 6 member 19): Sodium-dependent neutral amino acid transporter B(0)AT1
- ACE2 (angiotensin converting enzyme 2): Angiotensin-converting enzyme 2

Synonyms: ACE2-B0AT1 complex
Functions: amino acid transport
